Rho guanine nucleotide exchange factor 10-like protein (gene ARHGEF10L, UniProt Q9HCE6, HMDBP11489, locus 1p36.13); also called GrinchGEF

Organism: Homo sapiens
Location: Cytoplasm
General function: Involved in Rho guanyl-nucleotide exchange factor activity
Specific function: Acts as guanine nucleotide exchange factor (GEF) for RHOA, RHOB and RHOC
Domains: RhoGEF (PF00621)

Associated metabolites:
Guanosine triphosphate; Guanosine diphosphate; Guanosine monophosphate

Gene Ontology:
Component: cell part; intracellular
Function: gtpase regulator activity; nucleoside-triphosphatase regulator activity; enzyme regulator activity; small gtpase regulator activity; ras guanyl-nucleotide exchange factor activity; rho guanyl-nucleotide exchange factor activity
Process: regulation of small gtpase mediated signal transduction; regulation of signal transduction; regulation of cell communication; regulation of ras protein signal transduction; regulation of rho protein signal transduction; regulation of cellular process; regulation of biological process; biological regulation

References:
PMID 14702039, PMID 15489334, PMID 15592455, PMID 16710414, PMID 16959974, PMID 10997877, PMID 16112081